Hemostasis

Organism: Homo sapiens
Source: Reactome R-HSA-109582; GO: blood coagulation (GO:0007596)

Hemostasis is a physiological response that culminates in the arrest of bleeding from an injured vessel. Under normal conditions the vascular endothelium supports vasodilation, inhibits platelet adhesion and activation, suppresses coagulation, enhances fibrin cleavage and is anti-inflammatory in character. Under acute vascular trauma, vasoconstrictor mechanisms predominate and the endothelium becomes prothrombotic, procoagulatory and proinflammatory in nature. This is achieved by a reduction of endothelial dilating agents: adenosine, NO and prostacyclin; and by the direct action of ADP, serotonin and thromboxane on vascular smooth muscle cells to elicit their contraction (Becker et al. 2000).
The chief trigger for the change in endothelial function that leads to the formation of a haemostatic thrombus is the loss of the endothelial cell barrier between blood and extracellular matrix components (Ruggeri 2002). Circulating platelets identify and discriminate areas of endothelial lesions; here, they adhere to the exposed sub endothelium. Their interaction with the various thrombogenic substrates and locally generated or released agonists results in platelet activation. This process is described as possessing two stages, firstly, adhesion - the initial tethering to a surface, and secondly aggregation - the platelet-platelet cohesion (Savage & Cattaneo et al. 2001).
Three mechansism contribute to the loss of blood following vessel injury. The vessel constricts, reducing the loss of blood. Platelets adhere to the site of injury, become activated and aggregate with fibrinogen into a soft plug that limits blood loss, a process termed primary hemostasis. Proteins and small molecules are released from granules by activated platelets, stimulating the plug formation process. Fibrinogen from plasma forms bridges between activated platelets. These events initiate the clotting cascade (secondary hemostasis). Negatively-charged phospholipids exposed at the site of injury and on activated platelets interact with tissue factor, leading to a cascade of reactions that culminates with the formation of an insoluble fibrin clot.
PMID: 12411949, 11604561, 10798271

Contains the pathways:
- Factors involved in megakaryocyte development and platelet production
- Platelet homeostasis
- Platelet activation, signaling and aggregation
- Dissolution of Fibrin Clot
- Cell surface interactions at the vascular wall
- Platelet Adhesion to exposed collagen
- Coagulation pathway

Participating genes (sub-pathways included) (692): 11182, 13403, 5852, 6458, 6469, 6470, 6570, 6591, 7576, 9123, 9744, A1BG, A2M, AAMP, ABCC4, ABHD12, ABHD6, ABL1, ACTN1, ACTN2, ACTN4, ADAMTS13, ADRA2A, ADRA2B, ADRA2C, AGRN, AHSG, AK3, AKAP1, AKAP10, AKT1, ALB, ALDOA, ANGPT1, ANGPT2, ANGPT4, ANO5, ANO6, ANXA2, ANXA5, APBB1IP, APLP2, APOA1, APOB, APOH, APOOL, APP, ARRB1, ARRB2, ATP1B1, ATP1B2, ATP1B3, ATP2A1, ATP2A2, ATP2A3, ATP2B1, ATP2B2, ATP2B3, ATP2B4, BCAR1, BRPF3, BSG, CABLES1, CABLES2, CALM1, CALU, CAP1, CAPZA1, CAPZA2, CAPZB, CARMIL1, CAV1, CBX5, CD109, CD177, CD2, CD244, CD36, CD44, CD47, CD48, CD58, CD63, CD74, CD84, CD9, CD99, CD99L2, CDC37L1, CDC42, CDK2, CDK5, CEACAM1, CEACAM3, CEACAM5, CEACAM6, CEACAM8, CENPE, CFD, CFL1, CHID1, CLEC1B, CLEC3B, CLU, CRK, CSK, CTSW, CXADR, CYB5R1, CYRIB, DAGLA, DAGLB, DGKA, DGKB, DGKD, DGKE, DGKG, DGKH, DGKI, DGKK, DGKQ, DGKZ, DOCK1, DOCK10, DOCK11, DOCK2, DOCK3, DOCK4, DOCK5, DOCK6, DOCK7, DOCK8, DOCK9, DOK2, ECM1, EGF, EHD1, EHD2, EHD3, ENDOD1, EPCAM, ESAM, F10, F11, F11R, F12, F13A1, F13B, F2, F2R, F2RL2, F2RL3, F3, F5, F7, F8, F9, FAM3C, FCAMR, FCER1G, FERMT3, FGA, FGB, FGG, FGR, FLNA, FN1, FYN, GAS6, GATA1, GATA2, GATA3, GATA4, GATA5, GATA6, GLG1, GNA11, GNA12, GNA13, GNA14, GNA15, GNAI1, GNAI2, GNAI3, GNAQ, GNAS, GNAT3, GNB1, GNB2, GNB3, GNB4, GNB5, GNG10, GNG11, GNG12, GNG13, GNG2, GNG3, GNG4, GNG5, GNG7, GNG8, GNGT1, GNGT2, GP1BA, GP1BB, GP5, GP6, GP9, GPC1, GPC2, GPC3, GPC4, GPC5, GPC6, GRB14, GRB2, GRB7, GTPBP2, GUCY1A1, GUCY1A2, GUCY1B1, GUCY1B2, GYPA, GYPB, GYPC, H3-3A, H3C1, H3C15, HABP4, HBB, HBD, HBE1, HBG1, HBG2, HDAC1, HDAC2, HGF, HMG20B, HRAS, HRG, HSPA5, HSPG2, IFNA1, IFNA10, IFNA13, IFNA14, IFNA16, IFNA17, IFNA2, IFNA21, IFNA4, IFNA5, IFNA6, IFNA7, IFNA8, IFNB1, IGF1, IGF2, IGHA1, IGHA2, IGHM, IGHV, IGHV1-2, IGHV1-46, IGHV1-69, IGHV2-5, IGHV2-70, IGHV3-11, IGHV3-13, IGHV3-23, IGHV3-30, IGHV3-33, IGHV3-48, IGHV3-53, IGHV3-7, IGHV3-9, IGHV4-34, IGHV4-39, IGHV4-59, IGHV7-81, IGKC, IGKV1-12, IGKV1-16, IGKV1-17, IGKV1-5, IGKV1D-12, IGKV1D-16, IGKV1D-33, IGKV1D-39, IGKV2-29, IGKV2-30, IGKV2D-28, IGKV2D-30, IGKV2D-40, IGKV3-11, IGKV3-15, IGKV3-20, IGKV3D-20, IGKV4-1, IGKV5-2, IGLC1, IGLC2, IGLC3, IGLC6, IGLC7, IGLL1, IGLV, IGLV1-36, IGLV1-40, IGLV1-44, IGLV1-47, IGLV1-51, IGLV10-54, IGLV11-55, IGLV2-11, IGLV2-14, IGLV2-18, IGLV2-23, IGLV2-33, IGLV2-8, IGLV3-1, IGLV3-12, IGLV3-16, IGLV3-19, IGLV3-21, IGLV3-22, IGLV3-25, IGLV3-27, IGLV4-3, IGLV4-60, IGLV4-69, IGLV5-37, IGLV5-45, IGLV6-57, IGLV7-43, IGLV7-46, IGLV8-61, INPP5D, IRAG1, IRF1, IRF2, ISLR, ITGA1, ITGA10, ITGA2, ITGA2B, ITGA3, ITGA4, ITGA5, ITGA6, ITGAL, ITGAM, ITGAV, ITGAX, ITGB1, ITGB2, ITGB3, ITIH3, ITIH4, ITPK1, ITPR1, ITPR2, ITPR3, JAK2, JAM2, JAM3, JAML, JCHAIN, JMJD1C, KCNMA1, KCNMB1, KCNMB2, KCNMB3, KCNMB4, KDM1A, KIF11, KIF12, KIF13B, KIF15, KIF16B, KIF18A, KIF18B, KIF19, KIF1A, KIF1B, KIF1C, KIF20A, KIF20B, KIF21A, KIF21B, KIF22, KIF23, KIF25, KIF26A, KIF26B, KIF27, KIF28P, KIF2A, KIF2B, KIF2C, KIF3A, KIF3B, KIF3C, KIF4A, KIF4B, KIF5A, KIF5B, KIF5C, KIF6, KIF9, KIFAP3, KIFC1, KIFC2, KLC1, KLC2, KLC3, KLC4, KLKB1, KNG1, KRAS, L1CAM, LAMP2, LAT, LCK, LCP2, LEFTY2, LGALS3BP, LHFPL2, LRP8, LY6G6F, LYN, MAFF, MAFG, MAFK, MAG, MAGED2, MANF, MAPK1, MAPK14, MAPK3, MERTK, MFN1, MFN2, MGLL, MICAL1, MIF, MMP1, MMRN1, MPIG6B, MPL, MYB, NFE2, NHLRC2, NOS1, NOS2, NOS3, NRAS, OLA1, OLR1, ORAI1, ORAI2, ORM1, ORM2, P2RX1, P2RX2, P2RX3, P2RX4, P2RX5, P2RX6, P2RX7, P2RY1, P2RY12, PAFAH2, PCDH7, PCYOX1L, PDE10A, PDE11A, PDE1A, PDE1B, PDE2A, PDE5A, PDE9A, PDGFA, PDGFB, PDPK1, PDPN, PECAM1, PF4, PF4V1, PFN1, PHACTR2, PHF21A, PICK1, PIK3CA, PIK3CB, PIK3CG, PIK3R1, PIK3R2, PIK3R3, PIK3R5, PIK3R6, PLA2G4A, PLAT, PLAU, PLAUR, PLCG1, PLCG2, PLEK, PLG, POTEKP, PPBP, PPIA, PPIL2, PPP2CA, PPP2CB, PPP2R1A, PPP2R1B, PPP2R5A, PPP2R5B, PPP2R5C, PPP2R5D, PPP2R5E, PRKACA, PRKACB, PRKACG, PRKAR1A, PRKAR1B, PRKAR2A, PRKAR2B, PRKCA, PRKCB, PRKCD, PRKCE, PRKCG, PRKCH, PRKCQ, PRKCZ, PRKG1, PRKG2, PROC, PROCR, PROS1, PROZ, PRTN3, PSAP, PSG1, PSG11, PSG2, PSG3, PSG4, PSG5, PSG6, PSG7, PSG8, PSG9, PTGIR, PTK2, PTPN1, PTPN11, PTPN6, QSOX1, RAB27B, RAB5A, RAC1, RAC2, RACGAP1, RAD51B, RAD51C, RAF1, RAP1A, RAP1B, RAPGEF3, RAPGEF4, RARRES2, RASGRP1, RASGRP2, RBSN, RCOR1, RHOA, RHOB, RHOG, S100A10, SCCPDH, SCG3, SDC1, SDC2, SDC3, SDC4, SELE, SELENOP, SELL, SELP, SELPLG, SERPINA1, SERPINA10, SERPINA3, SERPINA4, SERPINA5, SERPINB2, SERPINB6, SERPINB8, SERPINC1, SERPIND1, SERPINE1, SERPINE2, SERPINF2, SERPING1, SH2B1, SH2B2, SH2B3, SHC1, SIN3A, SIRPA, SIRPG, SLC16A1, SLC16A3, SLC16A8, SLC3A2, SLC7A10, SLC7A11, SLC7A5, SLC7A6, SLC7A7, SLC7A8, SLC7A9, SLC8A1, SLC8A2, SLC8A3, SMPD1, SOD1, SOS1, SPARC, SPN, SPP2, SRC, SRGN, SRI, STIM1, STX4, STXBP2, STXBP3, SYK, SYTL4, TAGLN2, TBXA2R, TEK, TEX264, TF, TFPI, TGFB1, TGFB2, TGFB3, THBD, THBS1, THPO, TIMP1, TIMP3, TLN1, TMSB4X, TMX3, TNFRSF10A, TNFRSF10B, TNFRSF10D, TOR4A, TP53, TREM1, TRPC3, TRPC6, TRPC7, TSPAN7, TTN, TUBA4A, VAV1, VAV2, VAV3, VCL, VEGFA, VEGFB, VEGFC, VEGFD, VPREB1, VPREB3, VPS45, VTI1B, VWF, WDR1, WEE1, YES1, YWHAZ, ZFPM1, ZFPM2
Neisseria gonorrhoeae genes: Unknown, opaA, opaB, opaC, opaD, opaE, opaF, opaG, opaH, opaI, opaJ, opaK, piiC
Plasmodium falciparum CAMP/Malaysia genes: eba1
Plasmodium falciparum genes: ebl-1
Plasmodium falciparum 3D7 genes: PF3D7_1301600